# TBC1 domain family member 7
KEGG ortholog K20396
Symbol: TBC1D7

Pathways
mTOR signaling pathway (map04150)

Diseases
Autosomal recessive macrocephaly/megalencephaly syndrome (H02446)

Functional classification
KEGG Orthology (KO) > Brite Hierarchies > Protein families: genetic information processing > Membrane trafficking
Membrane trafficking > Protein recycling > Rab GTPases and associated proteins > Other Rab GTPase associated proteins

Genes in model organisms
Homo sapiens (human): TBC1D7-LOC100130357, TBC1D7
Mus musculus (house mouse): Tbc1d7
Drosophila melanogaster (fruit fly): TBC1d7
Rattus norvegicus (rat): Tbc1d7
Danio rerio (zebrafish): tbc1d7

Cross-references
GO: 0005096 0017137

References
Dibble CC et al. TBC1D7 is a third subunit of the TSC1-TSC2 complex upstream of mTORC1. Mol Cell 47:535-46 (2012) doi:10.1016/j.molcel.2012.06.009
